# Paeonilactone A
KEGG compound C17454

## Properties
Formula: C10H14O4
Exact mass: 198.0892
Mol weight: 198.22

## Cross-references
PubChem: 96023803
ChEBI: 81100
KNApSAcK: C00010955
NIKKAJI: J181.248C
